Organism: Homo sapiens
Source: Matrisome, subsubclass

Members (12):
1. C9JC84, C9JEU5, C9JPQ9, C9JU00, D6REL8, F8W6P4, FGA, FGB, FGG, I3L4K4, VTN, VWF

Category: Hemostasis